A compound

Properties
* Formula: C10H16O3
* Exact mass: 184.1099
* Mol weight: 184.23

Reactions
* 1,6,6-Trimethyl-2,7-dioxabicyclo[3.2.2]nonan-3-one <=> this compound (R04578)

Pathways
* Monoterpenoid biosynthesis (map00902)
* Biosynthesis of secondary metabolites (map01110)

The compound described above: 4,5-Dihydro-5,5-dimethyl-4-(3-oxobutyl)furan-2(3H)-one
KEGG compound C06066

Cross-references
* PubChem: 8333
* ChEBI: 177456 27908
* J-GLOBAL: J1.398.309G
